MNXR105189: L-valine transport in via sodium symport

Reaction: L-valine [side 1] + Na(+) [side 1] = L-valine [side 2] + Na(+) [side 2]
Mass and charge balanced. Transport between compartments.
Compounds:
- L-valine (MNXM199; chebi:57762), C5H11NO2, charge 0, SMILES CC(C)[C@H]([NH3+])C(=O)[O-]
- Na(+) (MNXM27; chebi:29101), Na, charge 1, SMILES [Na+]

The same reaction in each source database:
- BiGG VALt4 (L-valine transport in via sodium symport): Sodium [cytosol] + L-Valine [cytosol] = Sodium [extracellular] + L-Valine [extracellular]
- BiGG VALt_h (Amino acid transporter (Val-L), chloroplast): Sodium [cytosol] + L-Valine [cytosol] = Sodium [chloroplast] + L-Valine [chloroplast]
- BiGG VALt_m (Amino acid transporter (Val-L), mitochondrial): Sodium [cytosol] + L-Valine [cytosol] = L-Valine [mitochondrion] + Sodium [mitochondrion]
- MetaCyc TRANS-RXN-126A (L-valine:Na+ symport): Na+ [outside] + L-valine [outside] <=> Na+ [inside] + L-valine [inside]
- Rhea 29267: L-valine(in) + Na(+)(in) = L-valine(out) + Na(+)(out)
- ModelSEED rxn05242 (L-valine transport in via sodium symport; Branched-chain amino acid:Na+ symporter (Valine); L-valine:Na+ symport; TRANS-RXN-126A.cp; VALt4): L-Valine [outside] + Na+ [outside] = L-Valine [inside] + Na+ [inside]
- ModelSEED rxn29052 (TRANS-RXN-126A.cp; Branched-chain amino acid:Na+ symporter (Valine); L-valine transport in via sodium symport; L-valine:Na+ symport): L-Valine [outside] + Na+ [outside] = L-Valine [inside] + Na+ [inside]
- VMH VALt4: Sodium [extracellular] + L-valine [extracellular] => Sodium [cytosol] + L-valine [cytosol]
- VMH VALt4pp: Sodium [periplasm] + L-valine [periplasm] => L-valine [cytosol] + Sodium [cytosol]
